(3R)-((2,3-dihydro-5-methyl-3-((4-morpholinyl)methyl)pyrrolo-(1,2,3-de)-1,4-benzoxazin-6-yl)(1-naphthalenyl))methanone
Oryctolagus cuniculus, Comparative Toxicogenomics Database, MeSH C070417

Interactions in context:
- [(3R)-((2,3-dihydro-5-methyl-3-((4-morpholinyl)methyl)pyrrolo-(1,2,3-de)-1,4-benzoxazin-6-yl)(1-naphthalenyl))methanone binds to and results in increased activity of CNR1 protein] which results in decreased abundance of Epinephrine (PMID 11704653)
- Rimonabant inhibits the reaction [[(3R)-((2,3-dihydro-5-methyl-3-((4-morpholinyl)methyl)pyrrolo-(1,2,3-de)-1,4-benzoxazin-6-yl)(1-naphthalenyl))methanone binds to and results in increased activity of CNR1 protein] which results in decreased abundance of Epinephrine] (PMID 11704653)
